MNXR177752: RXN0-6722.c

Reaction: NADH + a quinone = a 1,4-benzosemiquinone + NAD(+)
Not balanced or not checked.
Compounds:
- NADH (MNXM10; chebi:57945), C21H27N7O14P2, charge -2, SMILES NC(=O)C1=CN([C@@H]2O[C@H](COP(=O)([O-])OP(=O)([O-])OC[C@H]3O[C@@H](N4C=NC5=C4N=CN=C5N)[C@H](O)[C@@H]3O)[C@@H](O)[C@H]2O)C=CC1
- a quinone (MNXM2499; metacycM:Quinones), C6O2*4, charge 0, SMILES [*]C1=C([*])C(=O)C([*])=C([*])C1=O
- a 1,4-benzosemiquinone (MNXM730657; chebi:134225), C6HO2*4, charge 0, SMILES [*]C1=C([*])C(O)=C([*])C([*])=C1[O]
- NAD(+) (MNXM8; chebi:57540), C21H26N7O14P2, charge -1, SMILES NC(=O)C1=CC=C[N+]([C@@H]2O[C@H](COP(=O)([O-])OP(=O)([O-])OC[C@H]3O[C@@H](N4C=NC5=C4N=CN=C5N)[C@H](O)[C@@H]3O)[C@@H](O)[C@H]2O)=C1

The same reaction in each source database:
- ModelSEED rxn26449 (RXN0-6722.c): NADH + Quinones = NAD + Semiquinones
